# S15 regulon

Organism: Lactococcus lactis subsp. lactis Il1403
Source: RegPrecise 3
Regulator type: RNA regulatory element
Size: 1 genes in 1 operons
Method: comparative genomics reconstruction; positions are relative to the first gene's start codon

Regulated operons:
Operon rpsO
  Element: CGTTCTTGGTTTCAT... at -67 (score 25.7)
  rpsO (L0392): SSU ribosomal protein S15p (S13e)

Biological process: Ribosome biogenesis
Regulator family: RF00114
Regulog: S15 - Streptococcaceae
